A biochemical reaction

Equation:
cis-4-Hydroxy-D-proline + Acceptor <=> 1-Pyrroline-4-hydroxy-2-carboxylate + Reduced acceptor

Compounds:
* Acceptor (C00028)
* Reduced acceptor (C00030)
* cis-4-Hydroxy-D-proline (C03440, C5H9NO3)
* 1-Pyrroline-4-hydroxy-2-carboxylate (C04282, C5H7NO3)

Substrate-product pairs:
* cis-4-Hydroxy-D-proline / 1-Pyrroline-4-hydroxy-2-carboxylate (RC00135)

Pathways:
* D-Amino acid metabolism (map00470)
* Metabolic pathways (map01100)

Modules:
* Hydroxyproline degradation, trans-4-hydroxy-L-proline => 2-oxoglutarate (M00948)

The reaction described above: cis-4-hydroxy-D-proline:acceptor oxidoreductase
KEGG reaction R11428

Enzymes:
* (EC 1.5.99.-)

Orthologs:
* D-hydroxyproline dehydrogenase (lhpB, K21060)
* D-hydroxyproline dehydrogenase subunit beta (lhpB, K21061)
* D-hydroxyproline dehydrogenase subunit alpha (lhpC, K22549)
* D-hydroxyproline dehydrogenase subunit gamma (lhpD, K22550)

Cross-references:
* RHEA: 36562
